BioModels BIOMD0000000176: Conant2007_WGD_glycolysis_2A3AB

Organism: Saccharomyces cerevisiae
Publication: PMID 17667951
Annotated as: KEGG sce00010, GO:0006096

This a model from the article:
Increased glycolytic flux as an outcome of whole-genome duplication in yeast.
Conant GC, Wolfe KH Mol. Syst. Biol. [2007 ; Volume: 3 (Issue: )]: 129 17667951 ,
Abstract:
After whole-genome duplication (WGD), deletions return most loci to single copy. However, duplicate loci may survive through selection for increased dosage. Here, we show how the WGD increased copy number of some glycolytic genes could have conferred an almost immediate selective advantage to an ancestor of Saccharomyces cerevisiae, providing a rationale for the success of the WGD. We propose that the loss of other redundant genes throughout the genome resulted in incremental dosage increases for the surviving duplicated glycolytic genes. This increase gave post-WGD yeasts a growth advantage through rapid glucose fermentation; one of this lineage's many adaptations to glucose-rich environments. Our hypothesis is supported by data from enzyme kinetics and comparative genomics. Because changes in gene dosage follow directly from post-WGD deletions, dosage selection can confer an almost instantaneous benefit after WGD, unlike neofunctionalization or subfunctionalization, which require specific mutations. We also show theoretically that increased fermentative capacity is of greatest advantage when glucose resources are both large and dense, an observation potentially related to the appearance of angiosperms around the time of WGD.
The original model submitted by the authors was slightly altered and now comprises the models originally submitted as MODEL2426780967, MODEL2427021978, MODEL2427095802. It reproduces figures 2A,3A and 3B from the publication.
This model uses the glycolysis model from Pritchard and Kell (2002) with an additional parameter, WGD_E , to adjust for the differing enzyme conzentrations before the whole genome duplication (WGD) and parameters fV_xxx that adjust the Vmax of the different reactions (xxx eg. HXT or PYK).
Figure 3A from the article can be reproduced by changing the value of the parameters fV_xxx to 0.9 indiviually, with xxx signifying the different enzymes (HXT, HXK ...)
Figure 3B from the publication can be reproduced by setting the parameter WGD_E to 0.75 and individually setting the parameters fV_xxx to 1.333.
To reproduce figure 2A from the article change the parameter WGD_E in the range between 0.65 and 1.0.

Compartments: cytoplasm (size 1) GO:0005829

Species
- GLCi: initial 0.0976522; CHEBI:4167; KEGG C00031
- ATP: initial 2.52513; CHEBI:15422; KEGG C00002
- G6P: initial 2.67504; CHEBI:17665; KEGG C00668
- ADP: initial 1.28199; CHEBI:16761; KEGG C00008
- F6P: initial 0.624976; CHEBI:16084; KEGG C05345
- F16bP: initial 6.22132; CHEBI:28013; KEGG C05378
- Fru2,6-P2: symbol F26bP; initial 0.02; fixed; CHEBI:28602; KEGG C00665
- AMP: initial 0.292885; CHEBI:16027; KEGG C00020
- DHAP: initial 1.00415; CHEBI:16108; KEGG C00111
- GAP: initial 0.0451809; CHEBI:29052; KEGG C00118
- NAD: initial 1.50329; CHEBI:15846; KEGG C00003
- BPG: initial 0.000736873; CHEBI:16001; KEGG C00236
- NADH: initial 0.0867097; CHEBI:16908; KEGG C00004
- P3G: initial 0.885689; CHEBI:17794; KEGG C00197
- P2G: initial 0.127696; CHEBI:17835; KEGG C00631
- PEP: initial 0.0632352; CHEBI:18021; KEGG C00074
- PYR: initial 1.81531; CHEBI:15361; KEGG C00022
- AcAld: initial 0.178141; CHEBI:15343; KEGG C00084
- GLCo: initial 50; fixed; CHEBI:4167; KEGG C00031
- CO2: initial 1; fixed; CHEBI:16526; KEGG C00011
- EtOH: initial 50; fixed; CHEBI:16236; KEGG C00469
- Glycerol: initial 0.15; fixed; CHEBI:17754; KEGG C00116
- Glycogen: initial 0; fixed; CHEBI:28087; KEGG C00182
- Trehalose: initial 0; fixed; CHEBI:16551; KEGG C01083
- Succinate: initial 0; fixed; CHEBI:30031; KEGG C00042

Reactions
1. HXT: GLCo <=> GLCi
   rate = Vmax_1 * fV_HXT * WGD_E * (GLCo - GLCi) / Kglc_1 / (1 + (GLCo + GLCi) / Kglc_1 + Ki_1 * GLCo * GLCi / Kglc_1^2)
   with Vmax_1 = 97.24 mmolepermin, Kglc_1 = 1.1918 mM, Ki_1 = 0.91
   GO:0015758
2. HXK: GLCi + ATP <=> G6P + ADP
   rate = cyto * WGD_E * fV_HXK * Vmax_2 * (GLCi * ATP / (Kglc_2 * Katp_2) - G6P * ADP / (Kglc_2 * Katp_2 * Keq_2)) / ((1 + GLCi / Kglc_2 + G6P / Kg6p_2) * (1 + ATP / Katp_2 + ADP / Kadp_2))
   with Vmax_2 = 236.7 mMpermin, Kglc_2 = 0.08 mM, Katp_2 = 0.15 mM, Keq_2 = 2000, Kg6p_2 = 30 mM, Kadp_2 = 0.23 mM
   EC 2.7.1.1, GO:0004396, KEGG R02848
3. PGI: G6P <=> F6P
   rate = cyto * Vmax_3 * fV_PGI * WGD_E * (G6P / Kg6p_3 - F6P / (Kg6p_3 * Keq_3)) / (1 + G6P / Kg6p_3 + F6P / Kf6p_3)
   with Vmax_3 = 1056 mMpermin, Kg6p_3 = 1.4 mM, Keq_3 = 0.29, Kf6p_3 = 0.3 mM
   EC 5.3.1.9, GO:0004347, KEGG R00771
4. PFK: ATP + F6P => ADP + F16bP
   modifiers: AMP (raises the rate), Fru2,6-P2 (raises the rate)
   rate = cyto * Vmax_4 * fV_PFK * WGD_E * gR_4 * F6P / Kf6p_4 * ATP / Katp_4 * (1 + F6P / Kf6p_4 + ATP / Katp_4 + gR_4 * F6P / Kf6p_4 * ATP / Katp_4) / ((1 + F6P / Kf6p_4 + ATP / Katp_4 + gR_4 * F6P / Kf6p_4 * ATP / Katp_4)^2 + L0_4 * ((1 + Ciatp_4 * ATP / Kiatp_4) / (1 + ATP / Kiatp_4))^2 * ((1 + Camp_4 * AMP / Kamp_4) / (1 + AMP / Kamp_4))^2 * ((1 + Cf26_4 * F26bP / Kf26_4 + Cf16_4 * F16bP / Kf16_4) / (1 + F26bP / Kf26_4 + F16bP / Kf16_4))^2 * (1 + Catp_4 * ATP / Katp_4)^2)
   with Vmax_4 = 110 mMpermin, gR_4 = 5.12, Kf6p_4 = 0.1 mM, Katp_4 = 0.71 mM, L0_4 = 0.66, Ciatp_4 = 100, Kiatp_4 = 0.65 mM, Camp_4 = 0.0845, Kamp_4 = 0.0995 mM, Cf26_4 = 0.0174, Kf26_4 = 0.000682 mM, Cf16_4 = 0.397, Kf16_4 = 0.111 mM, Catp_4 = 3
   EC 2.7.1.11, GO:0003872, KEGG R00756
5. FBA: F16bP <=> DHAP + GAP
   rate = cyto * Vmax_5 * fV_FBA * WGD_E * (F16bP / Kf16bp_5 - DHAP * GAP / (Kf16bp_5 * Keq_5)) / (1 + F16bP / Kf16bp_5 + DHAP / Kdhap_5 + GAP / Kgap_5 + F16bP * GAP / (Kf16bp_5 * Kigap_5) + DHAP * GAP / (Kdhap_5 * Kgap_5))
   with Vmax_5 = 94.69 mMpermin, Kf16bp_5 = 0.3 mM, Keq_5 = 0.069 mM, Kdhap_5 = 2 mM, Kgap_5 = 2.4 mM, Kigap_5 = 10 mM
   EC 4.1.2.13, GO:0004332, KEGG R01068
6. TPI: DHAP <=> GAP
   rate = cyto * (k1_6 * DHAP - k2_6 * GAP)
   with k1_6 = 450000 permin, k2_6 = 1e+07 permin
   EC 5.3.1.1, GO:0004807, KEGG R01015
7. TDH: GAP + NAD <=> BPG + NADH
   rate = cyto * C_7 * (Vmaxf_7 * fV_TDH * WGD_E * GAP * NAD / (Kgap_7 * Knad_7) - Vmaxr_7 * fV_TDH * WGD_E * BPG * NADH / (Kbpg_7 * Knadh_7)) / ((1 + GAP / Kgap_7 + BPG / Kbpg_7) * (1 + NAD / Knad_7 + NADH / Knadh_7))
   with C_7 = 1, Vmaxf_7 = 1152 mMpermin, Kgap_7 = 0.21 mM, Knad_7 = 0.09 mM, Vmaxr_7 = 6719 mMpermin, Kbpg_7 = 0.0098 mM, Knadh_7 = 0.06 mM
   EC 1.2.1.12, GO:0004365, KEGG R01061
8. PGK: ADP + BPG <=> ATP + P3G
   rate = cyto * fV_PGK * Vmax_8 * WGD_E * (Keq_8 * BPG * ADP - P3G * ATP) / (Kp3g_8 * Katp_8) / ((1 + BPG / Kbpg_8 + P3G / Kp3g_8) * (1 + ADP / Kadp_8 + ATP / Katp_8))
   with Vmax_8 = 1288 mMpermin, Keq_8 = 3200, Kp3g_8 = 0.53 mM, Katp_8 = 0.3 mM, Kbpg_8 = 0.003 mM, Kadp_8 = 0.2 mM
   EC 2.7.2.3, GO:0004618, KEGG R01512
9. GPM: P3G <=> P2G
   rate = cyto * Vmax_9 * fV_GPM * WGD_E * (P3G / Kp3g_9 - P2G / (Kp3g_9 * Keq_9)) / (1 + P3G / Kp3g_9 + P2G / Kp2g_9)
   with Vmax_9 = 2585 mMpermin, Kp3g_9 = 1.2 mM, Keq_9 = 0.19, Kp2g_9 = 0.08 mM
   EC 5.4.2.1, GO:0004619, KEGG R01518
10. ENO: P2G <=> PEP
   rate = cyto * Vmax_10 * fV_ENO * WGD_E * (P2G / Kp2g_10 - PEP / (Kp2g_10 * Keq_10)) / (1 + P2G / Kp2g_10 + PEP / Kpep_10)
   with Vmax_10 = 201.6 mMpermin, Kp2g_10 = 0.04 mM, Keq_10 = 6.7, Kpep_10 = 0.5 mM
   EC 4.2.1.11, GO:0004634, KEGG R00658
11. PYK: ADP + PEP <=> ATP + PYR
   rate = cyto * Vmax_11 * fV_PYK * WGD_E * (PEP * ADP / (Kpep_11 * Kadp_11) - PYR * ATP / (Kpep_11 * Kadp_11 * Keq_11)) / ((1 + PEP / Kpep_11 + PYR / Kpyr_11) * (1 + ADP / Kadp_11 + ATP / Katp_11))
   with Vmax_11 = 1000 mMpermin, Kpep_11 = 0.14 mM, Kadp_11 = 0.53 mM, Keq_11 = 6500, Kpyr_11 = 21 mM, Katp_11 = 1.5 mM
   EC 2.7.1.40, GO:0004743, KEGG R00200
12. PDC: PYR => AcAld + CO2
   rate = cyto * Vmax_12 * WGD_E * (PYR / Kpyr_12)^nH_12 / (1 + (PYR / Kpyr_12)^nH_12)
   with Vmax_12 = 857.8 mMpermin, Kpyr_12 = 4.33 mM, nH_12 = 1.9
   EC 4.1.1.1, GO:0004737, KEGG R00636
13. ADH: NAD + EtOH <=> NADH + AcAld
   rate = cyto * Vmax_13 * WGD_E * (EtOH * NAD / (Ketoh_13 * Kinad_13) - AcAld * NADH / (Ketoh_13 * Kinad_13 * Keq_13)) / (1 + NAD / Kinad_13 + EtOH * Knad_13 / (Kinad_13 * Ketoh_13) + AcAld * Knadh_13 / (Kinadh_13 * Kacald_13) + NADH / Kinadh_13 + EtOH * NAD / (Kinad_13 * Ketoh_13) + NAD * AcAld * Knadh_13 / (Kinad_13 * Kinadh_13 * Kacald_13) + EtOH * NADH * Knad_13 / (Kinad_13 * Kinadh_13 * Ketoh_13) + AcAld * NADH / (Kacald_13 * Kinadh_13) + EtOH * NAD * AcAld / (Kinad_13 * Kiacald_13 * Ketoh_13) + EtOH * AcAld * NADH / (Kietoh_13 * Kinadh_13 * Kacald_13))
   with Vmax_13 = 209.5 mMpermin, Ketoh_13 = 17 mM, Kinad_13 = 0.92 mM, Keq_13 = 6.9e-05, Knad_13 = 0.17 mM, Knadh_13 = 0.11 mM, Kinadh_13 = 0.031 mM, Kacald_13 = 1.11 mM, Kiacald_13 = 1.1 mM, Kietoh_13 = 90 mM
   EC 1.1.1.1, GO:0004022, KEGG R00754
14. ATPase: ATP => ADP
   rate = cyto * Katpase_14 * ATP
   with Katpase_14 = 39.5 permin
   GO:0016887
15. adenylate kinase: 2 ADP <=> ATP + AMP
   rate = cyto * (k1_15 * ADP * ADP - k2_15 * ATP * AMP)
   with k1_15 = 45 permMpermin, k2_15 = 100 permMpermin
   KEGG R00127, EC 2.7.4.3, GO:0004017
16. G3PDH: DHAP + NADH <=> NAD + Glycerol
   rate = cyto * Vmax_16 * WGD_E * (DHAP / Kdhap_16 * NADH / Knadh_16 - Glycerol / Kdhap_16 * NAD / Knadh_16 * 1 / Keq_16) / ((1 + DHAP / Kdhap_16 + Glycerol / Kglycerol_16) * (1 + NADH / Knadh_16 + NAD / Knad_16))
   with Vmax_16 = 47.11 mMpermin, Kdhap_16 = 0.4 mM, Knadh_16 = 0.023 mM, Keq_16 = 4300, Kglycerol_16 = 1 mM, Knad_16 = 0.93 mM
   KEGG R07298, KEGG R00842, GO:0006114, EC 1.1.1.8, EC 3.1.3.21
17. glycogenbranch: ATP + G6P => ADP + Glycogen
   rate = cyto * KGLYCOGEN_17
   with KGLYCOGEN_17 = 6 mMpermin
   GO:0005978
18. trehalose_synthesis: ATP + 2 G6P => ADP + Trehalose
   rate = cyto * Ktrehalose_18
   with Ktrehalose_18 = 2.4 mMpermin
   GO:0005992
19. succinate_synthesis: 3 NAD + 2 AcAld => 3 NADH + Succinate
   rate = cyto * k_19 * AcAld
   with k_19 = 21.4 permin
   GO:0006105

Parameters
WGD_E (WGD enzyme conc change) = 1; fV_HXT = 1; fV_HXK = 1; fV_TDH = 1; fV_ENO = 1; fV_PFK = 1; fV_FBA = 1; fV_PYK = 1; fV_PGK = 1; fV_GPM = 1; fV_PGI = 1